A biochemical reaction

Equation:
(S)-Lactaldehyde + NAD+ + H2O <=> (S)-Lactate + NADH + H+

Compounds:
* H2O (C00001, H2O)
* NAD+ (C00003, C21H28N7O14P2)
* NADH (C00004, C21H29N7O14P2)
* H+ (C00080, H)
* (S)-Lactate (C00186, C3H6O3)
* (S)-Lactaldehyde (C00424, C3H6O2)

Substrate-product pairs:
* NAD+ / NADH (RC00001)
* (S)-Lactate / (S)-Lactaldehyde (RC00242)

Pathways:
* Pyruvate metabolism (map00620)
* Metabolic pathways (map01100)
* Microbial metabolism in diverse environments (map01120)

This reaction is (S)-lactaldehyde:NAD+ oxidoreductase.
KEGG reaction R01446

Enzymes:
* lactaldehyde dehydrogenase (EC 1.2.1.22)

Orthologs:
* lactaldehyde dehydrogenase / glycolaldehyde dehydrogenase (aldA, K07248): E. coli aldA
* lactaldehyde dehydrogenase (K19266)

Cross-references:
* RHEA: 14280
